Terpenoid biosynthesis in Sarocladium schorii (Acremonium strictum (strain IMI 501407))

Class: Secondary metabolite biosynthesis

Member: Salicylate hydroxylase asL1, gene asL1, UniProt A0A2U8U2L6, EC 1.-.-.-
  Cofactors: FAD
  Location: Membrane; Single-pass membrane protein
  Function: Salicylate hydroxylase; part of the gene cluster that mediates the biosynthesis of xenovulene A, an unusual meroterpenoid that has potent inhibitory effects on the human gamma-aminobutyrate A (GABAA) benzodiazepine receptor (PubMed:29773797). The first step of xenovulene A biosynthesis is the biosynthesis of 3-methylorcinaldehyde performed by the non-reducing polyketide synthase aspks1 (PubMed:17912413, PubMed:20552126, PubMed:29773797). The salicylate hydroxylase asL1 then catalyzes the oxidative dearomatization of 3-methylorcinaldehyde to yield a dearomatized hydroxycyclohexadione (PubMed:29773797). The 2-oxoglutarate-dependent dioxygenase asL3 further catalyzes the oxidative ring expansion to provide the first tropolone metabolite (PubMed:29773797). The cytochrome P450 monooxygenase asR2 allows the synthesis of tropolone hemiacetal (PubMed:29773797). In parallel, a previously unrecognised class of terpene cyclase, asR6, produces alpha-humulene from farnesylpyrophosphate (FPP) (PubMed:29773797). The putative Diels-Alderase asR5 probably catalyzes the formation of the tropolone-humulene skeleton by linking humulene and the polyketide moiety (PubMed:29773797). Oxidative-ring contractions catalyzed by asL4 and asL6 then processively remove carbon atoms from the polyketide to yield xenovulene A (PubMed:29773797).
  Evidence for the pathway: experimental (PMID:29773797)
Member: 2-oxoglutarate-dependent dioxygenase asL3, gene asL3, UniProt A0A2U8U2L3, EC 1.14.-.-
  Cofactors: Fe(2+)
  Function: 2-oxoglutarate-dependent dioxygenase; part of the gene cluster that mediates the biosynthesis of xenovulene A, an unusual meroterpenoid that has potent inhibitory effects on the human gamma-aminobutyrate A (GABAA) benzodiazepine receptor (PubMed:29773797). The first step of xenovulene A biosynthesis is the biosynthesis of 3-methylorcinaldehyde performed by the non-reducing polyketide synthase aspks1 (PubMed:17912413, PubMed:20552126, PubMed:29773797). The salicylate hydroxylase asL1 then catalyzes the oxidative dearomatization of 3-methylorcinaldehyde to yield a dearomatized hydroxycyclohexadione (PubMed:29773797). The 2-oxoglutarate-dependent dioxygenase asL3 further catalyzes the oxidative ring expansion to provide the first tropolone metabolite (PubMed:29773797). The cytochrome P450 monooxygenase asR2 allows the synthesis of tropolone hemiacetal (PubMed:29773797). In parallel, a previously unrecognised class of terpene cyclase, asR6, produces alpha-humulene from farnesylpyrophosphate (FPP) (PubMed:29773797). The putative Diels-Alderase asR5 probably catalyzes the formation of the tropolone-humulene skeleton by linking humulene and the polyketide moiety (PubMed:29773797). Oxidative-ring contractions catalyzed by asL4 and asL6 then processively remove carbon atoms from the polyketide to yield xenovulene A (PubMed:29773797).
  Evidence for the pathway: experimental (PMID:29773797)
Member: FAD-dependent monooxygenase asL4, gene asL4, UniProt A0A2U8U2L4, EC 1.14.13.-
  Cofactors: FAD
  Function: Flavin-dependent monooxygenase; part of the gene cluster that mediates the biosynthesis of xenovulene A, an unusual meroterpenoid that has potent inhibitory effects on the human gamma-aminobutyrate A (GABAA) benzodiazepine receptor (PubMed:29773797). The first step of xenovulene A biosynthesis is the biosynthesis of 3-methylorcinaldehyde performed by the non-reducing polyketide synthase aspks1 (PubMed:17912413, PubMed:20552126, PubMed:29773797). The salicylate hydroxylase asL1 then catalyzes the oxidative dearomatization of 3-methylorcinaldehyde to yield a dearomatized hydroxycyclohexadione (PubMed:29773797). The 2-oxoglutarate-dependent dioxygenase asL3 further catalyzes the oxidative ring expansion to provide the first tropolone metabolite (PubMed:29773797). The cytochrome P450 monooxygenase asR2 allows the synthesis of tropolone hemiacetal (PubMed:29773797). In parallel, a previously unrecognised class of terpene cyclase, asR6, produces alpha-humulene from farnesylpyrophosphate (FPP) (PubMed:29773797). The putative Diels-Alderase asR5 probably catalyzes the formation of the tropolone-humulene skeleton by linking humulene and the polyketide moiety (PubMed:29773797). Oxidative-ring contractions catalyzed by asL4 and asL6 then processively remove carbon atoms from the polyketide to yield xenovulene A (PubMed:29773797).
  Evidence for the pathway: experimental (PMID:29773797)
Member: FAD-dependent monooxygenase asL6, gene asL6, UniProt A0A2U8U2L0, EC 1.14.13.-
  Cofactors: FAD
  Location: Membrane; Single-pass membrane protein
  Function: FAD-dependent monooxygenase; part of the gene cluster that mediates the biosynthesis of xenovulene A, an unusual meroterpenoid that has potent inhibitory effects on the human gamma-aminobutyrate A (GABAA) benzodiazepine receptor (PubMed:29773797). The first step of xenovulene A biosynthesis is the biosynthesis of 3-methylorcinaldehyde performed by the non-reducing polyketide synthase aspks1 (PubMed:17912413, PubMed:20552126, PubMed:29773797). The salicylate hydroxylase asL1 then catalyzes the oxidative dearomatization of 3-methylorcinaldehyde to yield a dearomatized hydroxycyclohexadione (PubMed:29773797). The 2-oxoglutarate-dependent dioxygenase asL3 further catalyzes the oxidative ring expansion to provide the first tropolone metabolite (PubMed:29773797). The cytochrome P450 monooxygenase asR2 allows the synthesis of tropolone hemiacetal (PubMed:29773797). In parallel, a previously unrecognised class of terpene cyclase, asR6, produces alpha-humulene from farnesylpyrophosphate (FPP) (PubMed:29773797). The putative Diels-Alderase asR5 probably catalyzes the formation of the tropolone-humulene skeleton by linking humulene and the polyketide moiety (PubMed:29773797). Oxidative-ring contractions catalyzed by asL4 and asL6 then processively remove carbon atoms from the polyketide to yield xenovulene A (PubMed:29773797).
  Evidence for the pathway: experimental (PMID:29773797)
Member: Cytochrome P450 monooxygenase asR2, gene asR2, UniProt A0A2U8U2M8, EC 1.-.-.-
  Cofactors: heme
  Location: Membrane; Single-pass membrane protein
  Function: Cytochrome P450 monooxygenase; part of the gene cluster that mediates the biosynthesis of xenovulene A, an unusual meroterpenoid that has potent inhibitory effects on the human gamma-aminobutyrate A (GABAA) benzodiazepine receptor (PubMed:29773797). The first step of xenovulene A biosynthesis is the biosynthesis of 3-methylorcinaldehyde performed by the non-reducing polyketide synthase aspks1 (PubMed:17912413, PubMed:20552126, PubMed:29773797). The salicylate hydroxylase asL1 then catalyzes the oxidative dearomatization of 3-methylorcinaldehyde to yield a dearomatized hydroxycyclohexadione (PubMed:29773797). The 2-oxoglutarate-dependent dioxygenase asL3 further catalyzes the oxidative ring expansion to provide the first tropolone metabolite (PubMed:29773797). The cytochrome P450 monooxygenase asR2 allows the synthesis of tropolone hemiacetal (PubMed:29773797). In parallel, a previously unrecognised class of terpene cyclase, asR6, produces alpha-humulene from farnesylpyrophosphate (FPP) (PubMed:29773797). The putative Diels-Alderase asR5 probably catalyzes the formation of the tropolone-humulene skeleton by linking humulene and the polyketide moiety (PubMed:29773797). Oxidative-ring contractions catalyzed by asL4 and asL6 then processively remove carbon atoms from the polyketide to yield xenovulene A (PubMed:29773797).
  Evidence for the pathway: experimental (PMID:29773797)
Member: Putative hetero-Diels-Alderase asR5, gene asR5, UniProt A0A2U8U2M1, EC 5.5.-.-
  Function: Putative hetero-Diels-Alderase; part of the gene cluster that mediates the biosynthesis of xenovulene A, an unusual meroterpenoid that has potent inhibitory effects on the human gamma-aminobutyrate A (GABAA) benzodiazepine receptor (PubMed:29773797). The first step of xenovulene A biosynthesis is the biosynthesis of 3-methylorcinaldehyde performed by the non-reducing polyketide synthase aspks1 (PubMed:17912413, PubMed:20552126, PubMed:29773797). The salicylate hydroxylase asL1 then catalyzes the oxidative dearomatization of 3-methylorcinaldehyde to yield a dearomatized hydroxycyclohexadione (PubMed:29773797). The 2-oxoglutarate-dependent dioxygenase asL3 further catalyzes the oxidative ring expansion to provide the first tropolone metabolite (PubMed:29773797). The cytochrome P450 monooxygenase asR2 allows the synthesis of tropolone hemiacetal (PubMed:29773797). In parallel, a previously unrecognised class of terpene cyclase, asR6, produces alpha-humulene from farnesylpyrophosphate (FPP) (PubMed:29773797). The putative Diels-Alderase asR5 probably catalyzes the formation of the tropolone-humulene skeleton by linking humulene and the polyketide moiety (PubMed:29773797). Oxidative-ring contractions catalyzed by asL4 and asL6 then processively remove carbon atoms from the polyketide to yield xenovulene A (PubMed:29773797).
  Evidence for the pathway: experimental (PMID:29773797)
Member: Alpha-humulene synthase asR6, gene asR6, UniProt A0A2U8U2L5, EC 4.2.3.104
  (2E,6E)-farnesyl diphosphate => alpha-humulene + diphosphate [RHEA:31895] PMID:29773797
  Cofactors: Mg(2+)
  Function: Alpha-humulene synthase; part of the gene cluster that mediates the biosynthesis of xenovulene A, an unusual meroterpenoid that has potent inhibitory effects on the human gamma-aminobutyrate A (GABAA) benzodiazepine receptor (PubMed:29773797). The first step of xenovulene A biosynthesis is the biosynthesis of 3-methylorcinaldehyde performed by the non-reducing polyketide synthase aspks1 (PubMed:17912413, PubMed:20552126, PubMed:29773797). The salicylate hydroxylase asL1 then catalyzes the oxidative dearomatization of 3-methylorcinaldehyde to yield a dearomatized hydroxycyclohexadione (PubMed:29773797). The 2-oxoglutarate-dependent dioxygenase asL3 further catalyzes the oxidative ring expansion to provide the first tropolone metabolite (PubMed:29773797). The cytochrome P450 monooxygenase asR2 allows the synthesis of tropolone hemiacetal (PubMed:29773797). In parallel, a previously unrecognised class of terpene cyclase, asR6, produces alpha-humulene from farnesylpyrophosphate (FPP) (PubMed:29773797). The putative Diels-Alderase asR5 probably catalyzes the formation of the tropolone-humulene skeleton by linking humulene and the polyketide moiety (PubMed:29773797). Oxidative-ring contractions catalyzed by asL4 and asL6 then processively remove carbon atoms from the polyketide to yield xenovulene A (PubMed:29773797).
  Evidence for the pathway: experimental (PMID:29773797)
Member: 3-methylorcinaldehyde synthase, gene aspks1, UniProt A5PHD6, EC 2.3.1.-
  Function: Non-reducing polyketide synthase; part of the gene cluster that mediates the biosynthesis of xenovulene A, an unusual meroterpenoid that has potent inhibitory effects on the human gamma-aminobutyrate A (GABAA) benzodiazepine receptor (PubMed:17912413, PubMed:20552126, PubMed:29773797). The first step of xenovulene A biosynthesis is the biosynthesis of 3-methylorcinaldehyde performed by the non-reducing polyketide synthase aspks1 (PubMed:17912413, PubMed:20552126, PubMed:29773797). The salicylate hydroxylase asL1 then catalyzes the oxidative dearomatization of 3-methylorcinaldehyde to yield a dearomatized hydroxycyclohexadione (PubMed:29773797). The 2-oxoglutarate-dependent dioxygenase asL3 further catalyzes the oxidative ring expansion to provide the first tropolone metabolite (PubMed:29773797). The cytochrome P450 monooxygenase asR2 allows the synthesis of tropolone hemiacetal (PubMed:29773797). In parallel, a previously unrecognised class of terpene cyclase, asR6, produces alpha-humulene from farnesylpyrophosphate (FPP) (PubMed:29773797). The putative Diels-Alderase asR5 probably catalyzes the formation of the tropolone-humulene skeleton by linking humulene and the polyketide moiety (PubMed:29773797). Oxidative-ring contractions catalyzed by asL4 and asL6 then processively remove carbon atoms from the polyketide to yield xenovulene A (PubMed:29773797).
  Evidence for the pathway: experimental (PMID:17912413, PMID:20552126, PMID:29773797)
